# Lanosterol
Organism: Mus musculus

Receptors in cell-cell communication lists:
Hrh2 (Histamine H2 receptor): listed by MEBOCOST; metabolite receptor; PMID 29142437